Curated chemical-gene interactions, Comparative Toxicogenomics Database
Organism: Oreochromis niloticus

Interactions in context:
- nickel sulfate inhibits the reaction [SLC25A37 protein binds to and results in increased transport of the compound] (PMID 29305420)
- SLC25A37 protein binds to and results in increased transport of the compound (PMID 29305420)

Compound: ammonium ferrous sulfate (MeSH C038178)
